Organism: Homo sapiens
Assembly: Heterodimer

Components:
1. NAE1 (NEDD8-activating enzyme E1 regulatory subunit, UniProt Q13564), 1 copy
2. UBA3 (NEDD8-activating enzyme E1 catalytic subunit, UniProt Q8TBC4), 1 copy

EC: 6.2.1.64
Reactome: R-HSA-8951642
PDB structures: 1yov
ChEMBL targets: CHEMBL3831283
Evidence: physical interaction evidence used in manual assertion (ECO:0000353); intact:EBI-24519141
References: PMID 17220875, PMID 19352404

Complex: NEDD8 E1 activating enzyme complex, NAE1-UBA3
Complex Portal accession: CPX-2587
Also called: APPBP1-UBA3 complex

E1 activating enzyme which binds ATP, Mg2+, and NEDD8, and catalyzes adenylation of the NEDD8 C-terminus. Its catalytic cysteine attacks the NEDD8~adenylate, producing a covalent thioester-linkage between UBA3 catalytic cysteine and the NEDD8 C-terminus. The thioester-linked NEDD8 will be transferred directly to the E2 UBE2M NEDD8-conjugating enzyme (P61081). Before this transfer, UBA3 binds a second NEDD8 molecule at the adenylation active site. Thus, during the activation cycle, UBA3 binds two NEDD8 molecules, each at a distinct site: the catalytic cysteine via a thioester, and the adenylation active site.

Gene Ontology: ATP binding (GO:0005524); NEDD8 activating enzyme activity (GO:0019781)